Organism: Homo sapiens
Source: UniProt family, family

Members (10):
MLH1, MLH3, PMS1, PMS2, PMS2CL, PMS2P1, PMS2P11, PMS2P2, PMS2P3, PMS2P5

Category: DNA mismatch repair MutL/HexB